Pathway figure: Schematic overview of M1 protein-induced IL-8 expression in human keratinocytes
Paper: Vigilant Keratinocytes Trigger Pathogen-Associated Molecular Pattern Signaling in Response to Streptococcal M1 Protein. Sandra T. Persson, et al. Infect Immun. 2015 Dec;83(12):4673-4681. PMC4645376, F6
Possible Homo sapiens genes, matched automatically to the figure's text: TLR2, TIRAP, IRAK4, IRAK1, TRAF6, MYD88

Caption: Schematic overview of M1 protein-induced IL-8 expression in human keratinocytes. The binding of M1 protein to TLR2 on keratinocytes induces activation of intracellular myeloid differentiation primary response gene 88 (MyD88). MyD88 is then responsible for transmitting the inflammatory signal by recruiting interleukin-1 receptor-associated kinase 1 (IRAK1) and IRAK4 together with TNF receptor-associated factor 6 (TRAF6). This complex activates transforming growth factor β-activated kinase (TAK) and TAK-binding protein (TAB), both of which can activate the MAPK signaling cascade and the NF-κB pathway. At the end of this chain of events, the localization and promoter binding of AP-1 and NF-κB trigger the transcription of IL-8 inside the nucleus and its subsequent secretion. IKK, IκB kinase; MAPKKK, mitogen-activated protein kinase kinase kinase; MAPKK, mitogen-activated protein kinase kinase.
